beta-Alanine metabolism in Ogataea polymorpha
Subsystem of hanpo-GEM, a genome-scale metabolic model of Ogataea polymorpha. It holds 18 reactions and 15 genes.

- acetaldehyde + H2O + NADP(+) => acetate + 2 H+ + NADPH in the cytoplasm. aldehyde dehydrogenase (acetaldehyde, NADP) (EC 1.2.1.4), encoded by Hanpo2_16609 or Hanpo2_16764 or Hanpo2_50694 or Hanpo2_92047 or Hanpo2_92307 or Hanpo2_94101. PMID 15256563.
- acetaldehyde + H2O + NAD => acetate + 2 H+ + NADH in the mitochondrion. aldehyde dehydrogenase (acetylaldehyde, NAD) (EC 1.2.1.5), encoded by Hanpo2_16764 or Hanpo2_50694 or Hanpo2_92047 or Hanpo2_92307 or Hanpo2_94101. PMID 15256563.
- acetaldehyde + H2O + NADP(+) => acetate + 2 H+ + NADPH in the mitochondrion. aldehyde dehydrogenase (acetylaldehyde, NADP) (EC 1.2.1.5), encoded by Hanpo2_16609 or Hanpo2_16656 or Hanpo2_16764 or Hanpo2_50694 or Hanpo2_92047 or Hanpo2_92307 or Hanpo2_94101. PMID 15256563.
- H2O + indol-3-ylacetaldehyde + NAD => 2 H+ + indole-3-acetate + NADH in the mitochondrion. aldehyde dehydrogenase (indole-3-acetaldehyde, NAD) (EC 1.2.1.5), encoded by Hanpo2_16764 or Hanpo2_50694 or Hanpo2_92047 or Hanpo2_92307 or Hanpo2_94101.
- H2O + indol-3-ylacetaldehyde + NADP(+) => 2 H+ + indole-3-acetate + NADPH in the cytoplasm. aldehyde dehydrogenase (indole-3-acetaldehyde, NADP) (EC 1.2.1.4), encoded by Hanpo2_16609 or Hanpo2_16764 or Hanpo2_50694 or Hanpo2_92047 or Hanpo2_92307 or Hanpo2_94101.
- H2O + indol-3-ylacetaldehyde + NADP(+) => 2 H+ + indole-3-acetate + NADPH in the mitochondrion. aldehyde dehydrogenase (indole-3-acetaldehyde, NADP) (EC 1.2.1.5), encoded by Hanpo2_16609 or Hanpo2_16656 or Hanpo2_16764 or Hanpo2_50694 or Hanpo2_92047 or Hanpo2_92307 or Hanpo2_94101. PMID 9675847.
- H2O + NAD + phenylacetaldehyde => 2 H+ + NADH + phenylacetic acid in the cytoplasm. aldehyde dehydrogenase (phenylacetaldehyde, NAD) (EC 1.2.1.3), encoded by Hanpo2_16764 or Hanpo2_50694 or Hanpo2_92047 or Hanpo2_92307 or Hanpo2_94101. PMID 8801420.
- 4-aminobutanal + H2O + NAD => gamma-aminobutyrate + 2 H+ + NADH in the mitochondrion. Aminobutyraldehyde dehydrogenase (EC 1.2.1.5), encoded by Hanpo2_16764 or Hanpo2_50694 or Hanpo2_92047 or Hanpo2_92307 or Hanpo2_94101.
- H2O + N(1)-acetylspermine + oxygen => 3-aminopropanal + hydrogen peroxide + N(1)-acetylspermidine in the cytoplasm. poylamine oxidase (EC 1.5.3.17), encoded by Hanpo2_15049. PMID 12670477.
- 3-aminopropanal + H2O + NAD => beta-alanine + 2 H+ + NADH in the cytoplasm. aldehyde dehydrogenase (3-aminopropanal, NAD) (EC 1.2.1.3), encoded by Hanpo2_16764 or Hanpo2_50694 or Hanpo2_92047 or Hanpo2_92307 or Hanpo2_94101 or Hanpo2_98060 or OLD_rhto_RHTO0S_21e01882g. PMID 12586697.
- (R)-pantoate + ATP + beta-alanine => (R)-pantothenate + AMP + diphosphate + H+ in the cytoplasm. pantothenate synthase (EC 6.3.2.1), encoded by Hanpo2_16185.
- H2O + N(1)-acetylspermidine + oxygen => 3-aminopropanal + hydrogen peroxide + N-acetylputrescine in the cytoplasm. polyamine oxidase (EC 1.5.3.17), encoded by Hanpo2_15049. PMID 12670477.
- putrescine + S-adenosylmethioninamine => 5'-S-methyl-5'-thioadenosine + H+ + spermidine in the cytoplasm. spermidine synthase (EC 2.5.1.16), encoded by Hanpo2_102122 or Hanpo2_9342.
- S-adenosylmethioninamine + spermidine => 5'-S-methyl-5'-thioadenosine + H+ + spermine in the cytoplasm. spermine synthase (EC 2.5.1.22), encoded by Hanpo2_102122 or Hanpo2_9342.
- H2O + oxygen + spermine => 3-aminopropanal + hydrogen peroxide + spermidine in the cytoplasm. poylamine oxidase (EC 1.5.3.17), encoded by Hanpo2_15049. PMID 12670477.
- acetaldehyde + H2O + NAD => acetate + H+ + NADH in the cytoplasm. acetaldehyde dehydrogenase (EC 1.2.1.3), encoded by Hanpo2_16609 or Hanpo2_16656 or Hanpo2_16764 or Hanpo2_50694 or Hanpo2_92047 or Hanpo2_92307 or Hanpo2_94101 or Hanpo2_98060 or OLD_rhto_RHTO0S_21e01882g.
- 2-oxoglutarate + gamma-aminobutyrate => L-glutamate + succinic semialdehyde in the cytoplasm. 4-aminobutyrate transaminase (EC 2.6.1.19), encoded by Hanpo2_92900. PMID 10590462.
- H+ + L-glutamate => carbon dioxide + gamma-aminobutyrate in the cytoplasm. glutamate decarboxylase (EC 4.1.1.15), encoded by Hanpo2_16095. PMID 11031268.